Polypeptide chain elongation in Pseudomonas fluorescens (strain Pf0-1)

Class: Protein biosynthesis

Member: Elongation factor P, gene efp (Pfl01_3999), UniProt Q3K918
  Location: Cytoplasm
  Function: Involved in peptide bond synthesis. Stimulates efficient translation and peptide-bond synthesis on native or reconstituted 70S ribosomes in vitro. Probably functions indirectly by altering the affinity of the ribosome for aminoacyl-tRNA, thus increasing their reactivity as acceptors for peptidyl transferase.
  Evidence for the pathway: by sequence model
